Organism: Homo sapiens
Source: CollecTRI2
Regulator class: DNA-binding transcription factor
Content: signed links from curated resources and from text mining of abstracts (ExTRI2); counts in brackets are statements of an increase or a decrease

Activated targets (1):
- PGR (progesterone receptor): ExTRI2; PMID 6792848

Repressed targets (1):
- CFLAR (CASP8 and FADD like apoptosis regulator): ExTRI2; PMID 35939714

Targets with no sign in the literature, given a positive sign by the database's default rules (2):
- EOMES (eomesodermin): ExTRI2; PMID 35939714
- TBX21 (T-box transcription factor 21): ExTRI2; PMID 35939714

Regulator: EBF4 (EBF transcription factor 4)
